Curated chemical-gene interactions, Comparative Toxicogenomics Database
Organism: Rattus norvegicus

Effects on cell and tissue processes:
- the compound results in increased positive regulation of urine volume, in Urine (PMID 2558758, 8968362)

Compound: tifluadom (MeSH C035470)
